PEX16 (Homo sapiens): relations recorded in Comparative Toxicogenomics Database

PEX16 is affected by 4,4'-sulfonyldiphenol [PMID 31601247]; FR900359 [PMID 37730182]; N(alpha)-methyl-L-tryptophan [PMID 31054353]; Vitamin E [PMID 19244175]; acrylamide [PMID 32763439]; bisphenol F [PMID 31601247]; fulvestrant [PMID 31601247]; isotretinoin [PMID 20436886]; methylarsonous acid [PMID 24625837]; quercitrin [PMID 25193878]; silicon dioxide [PMID 23806026]; sunitinib [PMID 31533062]; temozolomide [PMID 31758290]; valproic acid [PMID 29154799].